A KEGG ortholog group

Diseases
* Spermatogenic failure (H01282)

Functional classification
* KEGG Orthology (KO) > Brite Hierarchies > Protein families: genetic information processing > Ubiquitin system
* Ubiquitin system > Ubiquitin ligases (E3) > Multi subunit type E3 > Cul3 complex > Adoptor and target recognizing subunit (BTB)

The ortholog described above: kelch-like protein 10
KEGG ortholog K10448
Symbol: KLHL10

Genes in model organisms
* Homo sapiens (human): KLHL10
* Mus musculus (house mouse): Klhl10
* Drosophila melanogaster (fruit fly): Unknown klhl10
* Rattus norvegicus (rat): Klhl10
* Danio rerio (zebrafish): klhl10a, klhl10b.1, klhl10b.2

References
* Wang S et al. Cullin3 is a KLHL10-interacting protein preferentially expressed during late spermiogenesis. Biol Reprod 74:102-8 (2006) doi:10.1095/biolreprod.105.045484
